pyruvate decarboxylation to acetyl CoA I

Organism: Arabidopsis thaliana
Source: AraCyc PMN 17

Identifier: PYRUVDEHYD-PWY
Pathway class: Acetyl-CoA Biosynthesis; Carboxylate Degradation
Part of: superpathway of cytosolic glycolysis (plants), pyruvate dehydrogenase and TCA cycle; superpathway of acetyl-CoA biosynthesis
Linked pathways: pyruvate -> glycolysis IV -> glycolysis I (from glucose 6-phosphate); acetyl-CoA -> TCA cycle II (plants and fungi) -> fatty acid biosynthesis initiation (type II)
References: PMID 12631264, 9655933, 12411477, 11752427, 12795594

Summary:
Supporting evidence for this pathway in Arabidopsis thaliana col: This pathway is on the list of Common Viridiplantae Pathways (CVP) generated for the COMET project, which includes pathways that are thought to be present in all or most Viridiplantae species including algae. All UPP pathways are automatically imported into databases regardless of Pathologic predictions. Summary from MetaCyc: General Background 2-oxo acid dehydrogenase complexes convert 2-oxo acids to the corresponding acyl-CoA derivatives and produce NADH and CO2 in an irreversible reaction. Five members of this family are known at present, including the pyruvate dehydrogenase system (PDHC - this pathway), the 2-oxoglutarate dehydrogenase system (OGDHC), the branched-chain α-keto acid dehydrogenase system (BCDHC), the glycine cleavage system (GDHC), and the acetoin dehydrogenase complex (ADHC). They all function at strategic points in (usually aerobic) catabolic pathways and are subject to stringent control [PMID 9655933]. With the exception of GDHC, the 2-oxo acid dehydrogenase complexes share a common structure. They consist of three main components, namely a 2-oxo acid dehydrogenase (E1), a dihydrolipoamide acyltransferase (E2), and dihydrolipoamide dehydrogenase (E3). In Gram-positive bacteria and mitochondria, the E1 component is a heterodimer composed of two subunits, while in Gram-negative bacteria it is made of a single type of subunit. In all cases described so far, many copies of each subunit assemble to form the full complex. For example, the Escherichia coli pyruvate dehydrogenase comprises 24, 24, and 12 units of the E1, E2, and E3 components, respectively. The core of the complex is made of either 24 (Gram-negative bacteria) or 60 (mitochondria) E2 units, which contain the lipoyl active site in the form of lipoylated L-lysine residues, as well as binding sites for the other two subunits. E1, which contains a thiamine pyrophosphate cofactor, catalyzes the binding of the 2-oxo acid to the lipoyl group of E2, which then transfers an acyl group (the nature of the acyl group depends on the particular enzyme) to coenzyme A, forming an acyl-CoA. During this transfer, the lipoyl group is reduced to dihydrolipoyl. E3 then transfers the protons to NAD, forming NADH and restoring the dihydrolipoyllysine group back to lipoyllysine. Cryoelectron microscopy of PDHC from Geobacillus stearothermophilus [PMID 12411477] and ox kidney [PMID 11752427] has revealed that the E2 inner core is surrounded by an outer shell of E1 and E3 components, with the lipoyl domains confined to the annular space between them where they must make successive journeys between the three types of active sites (E1-E3), which are physically far apart [PMID 12795594]. About This Pathway In the pathway illustrated here, pyruvate is converted to acetyl-CoA and CO2, a key reaction of central metabolism, which links the substrate-level phosphorylation pathway glycolysis (which ends with the generation of pyruvate) to the TCA cycle, which accepts the input of acetyl-CoA. The pyruvate dehydrogenase, which in Escherichia coli consists of 24 E1 subunits, 24 E2 subunits, and 12 E3 subunits, catalyzes three reactions that constitute a cycle. The three reactions can be summarized by the reaction pyruvate + coenzyme A + NAD+ => acetyl-CoA + CO2 + NADH. During aerobic growth of Escherichia coli the cycle is an essential source of acetyl-CoA to feed the TCA cycle I (prokaryotic) and thereby to satisfy the cellular requirements for the precursor metabolites it forms. Mutant strains defective in the complex require an exogenous source of acetate during aerobic growth, but not under anaerobic conditions,since during anaerobic growth pyruvate formate lyase generates acetyl-CoA from pyruvate. Mutant strains lacking pyruvate formate lyase have the reverse phenotype. In some strains of Mycoplasma pneumoniae the multienzyme complex reaction is part of an alternate path from phosphoenolpyruvate to oxaloacetate [PMID 8948633, 9439886, 3141576]. Plants have two forms of pyruvate dehydrogenase complex, one in the plastid and the other in the mitochondrion. The two complexes have distinct physiological roles. The plastid pyruvate dehydrogenase complex provides the main acetyl-CoA source for de novo fatty acid biosynthesis (fatty acid biosynthesis initiation (type II)). The mitochondrial complex provides acetyl-CoA for the TCA cycle I (prokaryotic) cycle and NADH for oxidative phosphorylation. Both complexes are feedback inhibited by acetyl-CoA and NADH. However the two complexes differ in other aspects of enzyme characteristics. The mitochondrial complex but not the plastid one is regulated by phosphorylation. The plastid complex requires higher Mg2+ concentration and more alkaline pH for maximal enzyme activity [PMID 12631264].

Reactions in order:
1. coenzyme A + a [pyruvate dehydrogenase E2 protein] N6-S-acetyldihydrolipoyl-L-lysine => acetyl-CoA + a [pyruvate dehydrogenase E2 protein] N6-dihydrolipoyl-L-lysine (EC 2.3.1.12; RXN0-1133)
   enzyme: dihydrolipoyllysine-residue acetyltransferase, encoded by AT1G54220, AT3G13930, AT1G34430, AT5G17780, AT3G52200
   enzyme: dihydrolipoyllysine-residue acetyltransferase, encoded by AT3G25860; evidence: PMID 10364395
   follows step 3
2. a [pyruvate dehydrogenase E2 protein] N6-dihydrolipoyl-L-lysine + NAD+ => a [pyruvate dehydrogenase E2 protein] N6-lipoyl-L-lysine + NADH + H+ (EC 1.8.1.4; RXN0-1132)
   no enzyme is linked to this step in the database
3. pyruvate + a [pyruvate dehydrogenase E2 protein] N6-lipoyl-L-lysine + H+ => a [pyruvate dehydrogenase E2 protein] N6-S-acetyldihydrolipoyl-L-lysine + CO2 (EC 1.2.4.1; RXN0-1134)
   enzyme: pyruvate dehydrogenase (acetyl-transferring), encoded by AT5G50850, AT1G24180, AT1G01090, AT1G30120, AT1G59900
   enzyme: Pyruvate dehydrogenase E1 component subunit beta-3, chloroplastic, encoded by AT2G34590

Genes (16): AT1G54220, AT3G13930, EMB3003, AT5G17780, LTA3, LTA2, MAB1, AT2G34590, IAR4, PDH-E1 ALPHA, PDH-E1 BETA, E1 ALPHA, AT4G16155, LPD1, mtLPD1, mtLPD2
